NOP19 (SGD:S000003483)
GO-CAM causal activity model. Organism: Saccharomyces cerevisiae S288C.

Annotated activities:
- NOP19 acts in endonucleolytic cleavage in 5'-ETS of tricistronic rRNA transcript (SSU-rRNA, 5.8S rRNA, LSU-rRNA) [mutant phenotype: PMID 21941128]
- NOP19 acts in maturation of SSU-rRNA from tricistronic rRNA transcript (SSU-rRNA, 5.8S rRNA, LSU-rRNA) [mutant phenotype: PMID 12837249]
- NOP19 has no recorded molecular function [no data found: GO_REF:0000015]
- NOP19 acts in endonucleolytic cleavage in ITS1 to separate SSU-rRNA from 5.8S rRNA and LSU-rRNA from tricistronic rRNA transcript (SSU-rRNA, 5.8S rRNA, LSU-rRNA) [mutant phenotype: PMID 21941128]
- NOP19 acts in endonucleolytic cleavage to generate mature 5'-end of SSU-rRNA from (SSU-rRNA, 5.8S rRNA, LSU-rRNA) [mutant phenotype: PMID 21941128]
Other statements:
- NOP19 (located in nucleolus) [direct assay: PMID 21941128]
- NOP19 (located in nucleoplasm) [direct assay: PMID 21941128]
- NOP19 (located in nucleus) [high throughput direct assay: PMID 14562095]
- NOP19 (part of 90S preribosome) [direct assay: PMID 21941128]